UMP biosynthesis via de novo pathway in Debaryomyces hansenii (strain ATCC 36239 / CBS 767 / BCRC 21394 / JCM 1990 / NBRC 0083 / IGC 2968) (Yeast) (Torulaspora hansenii)

Class: Pyrimidine metabolism

Sub-pathway: UMP from orotate
Step 2 of 2: Orotidine 5'-phosphate decarboxylase, gene URA3 (DEHA2A11968g), UniProt Q6BY69, EC 4.1.1.23
  orotidine 5'-phosphate + H(+) = UMP + CO2 [RHEA:11596]
